Proposed model for OPG signalling events driving PAH pathogenesis
From bones to blood pressure, developing novel biologic approaches targeting the osteoprotegein pathway for pulmonary vascular disease. Sarah Dawson, et al. Pharmacol Ther. 2017 Jan;169:78-82. PMC5243145, F2

Proposed model for OPG signalling events driving PAH pathogenesis. (A) Multiple stimuli including 5-HT, inflammation and reduced BMPR2 stimulate the expression and release of OPG causing an increase in intracellular kinase signalling leading to the activation of multiple genes associated with PAH. This induces a pro-survival, migratory, and proliferative phenotype resulting promoting pulmonary vascular remodelling and PAH. (B) Inhibition of OPG reduces kinase expression and normalises the expression of the altered PAH-associated gene expression to reduce the anti-apoptotic, pro-proliferative phenotype and induce reverse pulmonary vascular remodelling to normalise pulmonary vascular resistance and PAH. The effect of OPG on TRAIL expression is unknown but unpublished research suggests additional links other than direct protein–protein interaction.

Text mining of the figure suggests these Homo sapiens genes: TNFRSF10C, GDF1, EIF2AK3, BMP4, TNFRSF10A, PAH, GDF5, GDF2, BMP10, GDF7, BMP1, BMP3, MAPK1, TNFRSF11B, BMP8B, BMP5, TNFSF10, BMP2, BMP8A, GDF6, BMP15, MAPK3, BMP7, BMP6, GDF3
